Control of intracellular heme levels: Heme transporters and Heme oxygenases
Control of intracellular heme levels: Heme transporters and Heme oxygenases. Anwar A. Khan, et al. Biochim Biophys Acta. ;1813(5):668-682. PMC3079059, F1

The first step of heme synthesis occurs in the mitochondrial matrix with the condensation of succinyl-CoA and glycine by ALAS to generate ALA. ALA may be exported in exchange for glycine by an IM transporter SLC25A38. The mechanism of ALA export across the OM into the cytoplasm is unknown. ALA is converted to CPgenIII by four enzymatic reactions. CPgenIII is then transported back into the mitochondrial intermembrane space (IMS), possibly via ABCB6, where it is converted to PPgenIX by CPO. The conversion of PPgenIX to PPIX by PPO, its transport into the matrix and the addition of Fe+2 by ferrochelatase (FECH) to generate heme are coupled processes, with transport of PPIX likely occurring via a proposed direct channeling through a complex of PPO-FECH (likely part of a larger complex with the mitochondrial iron importer, Mitoferrin, ABCB7 and ABCB10). The transfer of heme from the matrix to the IMS, for respiratory chain cytochrome assembly, may be mediated by ABCB10; the transporter responsible for its transfer across the outer mitochondrial membrane remains unidentified. See text for details.

Candidate Homo sapiens genes, from OCR of the figure and alias matching: CPO, UROD, ABCB6, FECH, ABCB10, ABCB7
Candidate Mus musculus genes, from OCR of the figure and alias matching: Urod, Abcb6, Fech, Abcb10, Abcb7, Om
